DAG1
Organism: Homo sapiens

Complexes listed under this subunit:
DAG1 x4 [PDB; PDB:8uf4]
DAG1 x2, POMGNT1 x2 [PDB; PDB:5ggp]
Beta-dystroglycan-caveolin-3 complex: CAV3, DAG1 [CORUM, Compleat; PMID 10988290]
Kir4.1-beta-dystroglycan complex, whole brain lysate: KCNJ10, DAG1 [Compleat; PMID 15102837]
UTM-SGCE-DAG1-CAV1-NOS3 complex: SGCE, NOS3, UTRN, CAV1, DAG1 [CORUM, Compleat; PMID 17127434]